Possible Homo sapiens genes, matched automatically to the figure's text: CNTF, LIF, IL6, IRS1, JAK2, STAT3, SOCS3

Caption: gp130-dependent cytokines promote axon regeneration and SOCS3 act as a critical negative regulator of the signaling pathway. Injury-induced cytokines act on their receptor complexes with a shared component gp130 and activate the JAK-STAT cascade in both PNS and CNS neurons. Phosphorylated STAT-3 is translocated to the nucleus and initiate gene expression for axon regeneration. However, in the adult CNS, the activation of this pathway leads to the up-regulation of SOCS3 which will inhibit JAK2 and STAT3 and in turn inhibit this pathway. Thus, in SOCS3 deleted RGCs, both endogenous and exogenous cytokines such as CNTF promote significant axon regeneration [ 50**].
Paper: Neuronal intrinsic barriers for axon regeneration in the adult CNS. Fang Sun, et al. Curr Opin Neurobiol. ;20(4):510-518. PMC2911501, Figure 2
Pathway figure: gp130-dependent cytokines promote axon regeneration and SOCS3 act as a critical negative regulator of the signaling pathway
